Organism: Homo sapiens
Source: UniProt tissue, tissue

Members (2):
1. FOXD3, PECAM1

Category: Jurkat T-cell leukemia